Organisms with evidence: Saccharomyces cerevisiae S288C, Rosa hybrid cultivar
Source: MetaCyc

Reactions in order:
1. geranyl acetate + H2O => H+ + geraniol + acetate (EC 3.1.1.-)
   enzyme: geranyl acetate esterase (GAE-II), gene not recorded
   enzyme: geranyl acetate esterase (Est-A), gene not recorded
   enzyme: geranyl acetate esterase (GAE-I), gene not recorded
   enzyme: geranyl acetate esterase (GAE-III), gene not recorded; inhibited by p-chloromercuribenzoate
   enzyme: geranyl acetate esterase (Est-B), gene not recorded
   enzyme: geranyl acetate esterase (Est-D), gene not recorded
   enzyme: geranyl acetate esterase (Est-C), gene not recorded
   enzyme: geranyl acetate esterase (Est-E), gene not recorded
   follows step 2
2. acetyl-CoA + geraniol => geranyl acetate + coenzyme A (EC 2.3.1.84)
   enzyme: geraniol acetyl CoA acetyltransferase, gene not recorded
   enzyme: geraniol acetyltransferase [Saccharomyces cerevisiae], encoded by ATF1 (YOR377W); located in membrane
   enzyme: geraniol acetyltransferase [Rosa hybrid cultivar], encoded by RhAAT1 (Q5I6B5)

Genes (2): ATF1, RhAAT1

Pathway name: geranyl acetate biosynthesis

Identifier: PWY-5835
Synonyms: geraniol interconversion
Pathway class: Metabolite Interconversion; Monoterpenoid Biosynthesis
Linked pathways: geraniol -> geraniol and geranial biosynthesis
Expected taxonomic range: Viridiplantae
Expected taxonomic range: Viridiplantae
